Data on one enzyme class from the literature (BRENDA) (part 3 of 6)

KM (continued):
- 25 mM for 4-nitrophenyl-beta-D-xylopyranoside (pH 5.5, 65°C); Saccharolobus solfataricus [Cobucci-Ponzano 2010]
- 3.16 mM for 4-nitrophenyl beta-D-galactoside (pH 5.4, 85°C); Saccharolobus solfataricus [Pouwels 2000]
- 3.46 mM for 4-methylumbelliferyl beta-D-galacturonate (pH 6.5, 45°C, mutant enzyme E432C); Saccharolobus solfataricus [Hancock 2005]
- 3.9 mM for 2-nitrophenyl beta-D-galactopyranoside (pH 6.5, 75°C, recombinant enzyme); Saccharolobus solfataricus [D'Auria 1996a]
- 3.9 mM for 2-nitrophenyl beta-D-galactopyranoside (pH 7.0, 75°C, soluble enzyme); Saccharolobus solfataricus [D'Auria 1996b]
- 3.9 mM for 2-nitrophenyl-beta-D-galactopyranoside; Saccharolobus solfataricus [D'Auria 1996a]
- 31.5 mM for cellobiose; Saccharolobus solfataricus [D'Auria 1996a]
- 31.5 mM for cellobiose (pH 7.0, 75°C, soluble enzyme); Saccharolobus solfataricus [D'Auria 1996b]
- 37.9 mM for lactose (pH 5.0, 70°C); Saccharolobus solfataricus [Kaper 2002]
- 4 mM for 2-nitrophenyl beta-D-galactopyranoside (pH 6.5, 75°C, wild-type enzyme); Saccharolobus solfataricus [D'Auria 1996a]
- 4.2 mM for 4-nitrophenyl beta-D-glucoside (pH 6.5, 90°C); Saccharolobus solfataricus [Hansson 2002b]
- 4.3 mM for 4-nitrophenyl beta-D-galactopyranoside (pH 6.5, 75°C, recombinant enzyme); Saccharolobus solfataricus [D'Auria 1996a]
- 4.3 mM for 4-nitrophenyl-beta-D-galactopyranoside; Saccharolobus solfataricus [D'Auria 1996a]
- 4.7 mM for 4-nitrophenyl beta-D-galactopyranoside (pH 6.5, 75°C, wild-type enzyme); Saccharolobus solfataricus [D'Auria 1996a]
- 4.79 mM for 4-nitrophenyl beta-D-galactopyranoside (pH 6.5, 65°C, mutant enzyme E206Q); Saccharolobus solfataricus [Moracci 1996]
- 4.9 mM for 2-nitrophenyl beta-D-glucopyranoside (mutant E387G, pH 4.0, 65°C); Saccharolobus solfataricus [Perugino 2003]
- 44 mM for lactose (pH 5.5, 70°C, enzyme immobilized on Eupergit C); Saccharolobus solfataricus [Petzelbauer 2002b]
- 47 mM for 4-nitrophenyl beta-D-galactoside (pH 6.5, 50°C); Saccharolobus solfataricus [Hansson 2002b]
- 5 mM for 2-nitrophenyl beta-D-galactopyranoside (pH 7.0, 75°C, enzyme immobilized on chitosan activated with glutaraldehyde); Saccharolobus solfataricus [D'Auria 1996b]
- 5.1 mM for 4-methylumbelliferyl beta-D-xyloside (pH 6.5, 45°C, wild-type enzyme); Saccharolobus solfataricus [Hancock 2005]
- 5.1 mM for 4-nitrophenyl beta-D-xyloside (pH 6.5 (50 mM phosphate), 45°C, wild-type enzyme); Saccharolobus solfataricus [Hancock 2005]
- 5.28 mM for 4-methylumbelliferyl beta-D-galactoside (pH 6.5, 45°C, mutant enzyme W433C); Saccharolobus solfataricus [Hancock 2005]
- 5.28 mM for 4-nitrophenyl beta-D-galactoside (pH 6.5 (50 mM phosphate), 45°C, mutant enzyme W433C); Saccharolobus solfataricus [Hancock 2005]
- 54 mM for 4-nitrophenyl-beta-D-glucopyranoside (pH 5.5, 65°C); Saccharolobus solfataricus [Cobucci-Ponzano 2010]
- 6.2 mM for 4-nitrophenyl beta-D-galactoside (pH 6.5, 90°C); Saccharolobus solfataricus [Hansson 2002b]
- 63 mM for lactose (pH 5.5, 70°C, soluble enzyme); Saccharolobus solfataricus [Petzelbauer 2002b]
- 70 mM for lactose (pH 5.5, 70°C, enzyme immobilized on chitosan); Saccharolobus solfataricus [Petzelbauer 2002b]
- 92 mM for lactose (pH 5.5, 80°C); Saccharolobus solfataricus [Petzelbauer 1999]

kcat:
- kcat increases exponentially with temperature. Reactions with 4-nitrophenyl-beta-D-glucoside and 2-nitrophenyl-beta-D-glucoside show a biphasic behavior in LineweaverBurk plots, suggesting that transglycosylation reactions occur at higher substrate concentrations. Kinetic constants obtained at lower or higher substrate concentrations are calculated; Saccharolobus solfataricus [Pouwels 2000]
- kinetic constants for transglycosylation reactions; Saccharolobus solfataricus [Trincone 2005]
- 0.004 s-1 for 4-methylumbelliferyl beta-D-galacturonate (pH 6.5, 45°C, mutant enzyme E432C); Saccharolobus solfataricus [Hancock 2005]
- 0.004 s-1 for 4-methylumbelliferyl beta-D-galacturonate (pH 6.5, 45°C, mutant enzyme W433C); Saccharolobus solfataricus [Hancock 2005]
- 0.018 s-1 for 4-methylumbelliferyl beta-D-glucoside (pH 6.5, 45°C, mutant enzyme E432C); Saccharolobus solfataricus [Hancock 2005]
- 0.018 s-1 for 4-nitrophenyl beta-D-glucoside (pH 6.5 (50 mM phosphate), 45°C, mutant enzyme E432C); Saccharolobus solfataricus [Hancock 2005]
- 0.028 s-1 for 4-methylumbelliferyl beta-D-xyloside (pH 6.5, 45°C, mutant enzyme E432C); Saccharolobus solfataricus [Hancock 2005]
- 0.028 s-1 for 4-nitrophenyl beta-D-xyloside (pH 6.5 (50 mM phosphate), 45°C, mutant enzyme E432C); Saccharolobus solfataricus [Hancock 2005]
- 0.047 s-1 for 4-methylumbelliferyl beta-D-galactoside (pH 6.5, 45°C, mutant enzyme E432C); Saccharolobus solfataricus [Hancock 2005]
- 0.047 s-1 for 4-nitrophenyl beta-D-galactoside (pH 6.5 (50 mM phosphate), 45°C, mutant enzyme E432C); Saccharolobus solfataricus [Hancock 2005]
- 0.08 s-1 for 4-methylumbelliferyl beta-D-galactoside (pH 6.5, 45°C, mutant enzyme W433C); Saccharolobus solfataricus [Hancock 2005]
- 0.08 s-1 for 4-nitrophenyl beta-D-galactoside (pH 6.5 (50 mM phosphate), 45°C, mutant enzyme W433C); Saccharolobus solfataricus [Hancock 2005]
- 0.8 s-1 for 4-methylumbelliferyl-beta-D-xylopyranoside (pH 5.5, 65°C); Saccharolobus solfataricus [Cobucci-Ponzano 2010]
- 0.81 s-1 for 4-methylumbelliferyl beta-D-galacturonate (pH 6.5, 80°C, wild-type enzyme); Saccharolobus solfataricus [Hancock 2005]
- 0.81 s-1 for 4-methylumbelliferyl beta-D-glucuronic acid (pH 6.5, 80°C, wild-type enzyme); Saccharolobus solfataricus [Corbett 2001]
- 0.81 s-1 for 4-methylumbelliferyl beta-D-glucuronide (pH 6.5 (50 mM phosphate), 80°C, wild-type enzyme); Saccharolobus solfataricus [Hancock 2005]
- 0.92 s-1 for 4-methylumbelliferyl beta-D-mannopyranoside (pH 6.5, 80°C, mutant enzyme W433C); Saccharolobus solfataricus [Corbett 2001]
- 0.92 s-1 for 4-methylumbelliferyl beta-D-mannoside (pH 6.5 (50 mM phosphate), 80°C, mutant enzyme W433C); Saccharolobus solfataricus [Hancock 2005]
- 0.92 s-1 for 4-methylumbelliferyl beta-D-mannoside (pH 6.5, 80°C, mutant enzyme W433C); Saccharolobus solfataricus [Hancock 2005]
- 1.2 s-1 for 4-methylumbelliferyl-beta-D-glucopyranoside (pH 5.5, 65°C); Saccharolobus solfataricus [Cobucci-Ponzano 2010]
- 1.3 s-1 for 4-methylumbelliferyl beta-D-glucuronic acid (pH 6.5, 80°C, mutant enzyme M439C); Saccharolobus solfataricus [Corbett 2001]
- 1.5 s-1 for 4-methylumbelliferyl beta-D-xylopyranoside (pH 6.5, 80°C, mutant enzyme W433C); Saccharolobus solfataricus [Corbett 2001]
- 1.5 s-1 for 4-methylumbelliferyl beta-D-xyloside (pH 6.5 (50 mM phosphate), 80°C, mutant enzyme W433C); Saccharolobus solfataricus [Hancock 2005]
- 1.5 s-1 for 4-methylumbelliferyl beta-D-xyloside (pH 6.5, 80°C, mutant enzyme W433C); Saccharolobus solfataricus [Hancock 2005]
- 1.62 s-1 for stevioside (at pH 6.0 and 80°C); Saccharolobus solfataricus [Nguyen 2016]
- 1.8 s-1 for 4-methylumbelliferyl beta-D-mannopyranoside (pH 6.5, 80°C, wild-type enzyme); Saccharolobus solfataricus [Corbett 2001]
- 1.8 s-1 for 4-methylumbelliferyl beta-D-mannoside (pH 6.5 (50 mM phosphate), 80°C, wild-type enzyme); Saccharolobus solfataricus [Hancock 2005]
- 1.8 s-1 for 4-methylumbelliferyl beta-D-mannoside (pH 6.5, 80°C, wild-type enzyme); Saccharolobus solfataricus [Hancock 2005]
- 1000 s-1 for 4-nitrophenyl beta-D-galactoside (pH 5.4, 65°C); Saccharolobus solfataricus [Pouwels 2000]
- 1020 s-1 for 4-nitrophenyl beta-D-galactopyranoside (pH 6.5, 75°C, wild-type enzyme); Saccharolobus solfataricus [D'Auria 1996a]
- 1049 s-1 for ginsenoside Rd (mutant enzyme W361F, at pH 5.5 and 95°C); Saccharolobus solfataricus [Shin 2017]
- 121 s-1 for lactose (pH 5.0, 70°C); Saccharolobus solfataricus [Kaper 2002]
- 1239 s-1 for 2-nitrophenyl beta-D-galactopyranoside (pH 6.5, 75°C, wild-type enzyme); Saccharolobus solfataricus [D'Auria 1996a]
- 1252 s-1 for 2-nitrophenyl beta-D-galactopyranoside (pH and temperature not specified in the publication, recombinant enzyme); Saccharolobus solfataricus [Moracci 1995]
- 1285 s-1 for 4-nitrophenyl beta-D-galactopyranoside (pH 6.5, 75°C, recombinant enzyme); Saccharolobus solfataricus [D'Auria 1996a]
- 1341 s-1 for 4-nitrophenyl beta-D-galactopyranoside (pH and temperature not specified in the publication, native enzyme); Saccharolobus solfataricus [Moracci 1995]
- 1343 s-1 for ginsenoside Rb1 (mutant enzyme W361F, at pH 5.5 and 95°C); Saccharolobus solfataricus [Shin 2017]
- 14 s-1 for 4-methylumbelliferyl beta-D-galactopyranoside (pH 6.5, 80°C, mutant enzyme W433C); Saccharolobus solfataricus [Corbett 2001]
- 14.6 s-1 for 4-methylumbelliferyl beta-D-galactoside (pH 6.5 (50 mM phosphate), 80°C, mutant enzyme W433C); Saccharolobus solfataricus [Hancock 2005]
- 14.6 s-1 for 4-methylumbelliferyl beta-D-galactoside (pH 6.5, 80°C, mutant enzyme W433C); Saccharolobus solfataricus [Hancock 2005]
- 140 s-1 for 4-methylumbelliferyl beta-D-glucopyranoside (pH 6.5, 80°C, wild-type enzyme); Saccharolobus solfataricus [Corbett 2001]
- 140 s-1 for 4-methylumbelliferyl beta-D-glucoside (pH 6.5 (50 mM phosphate), 80°C, wild-type enzyme); Saccharolobus solfataricus [Hancock 2005]
- 140 s-1 for 4-methylumbelliferyl beta-D-glucoside (pH 6.5, 80°C, wild-type enzyme); Saccharolobus solfataricus [Hancock 2005]
- 1416 s-1 for 2-nitrophenyl beta-D-galactopyranoside (pH and temperature not specified in the publication, native enzyme); Saccharolobus solfataricus [Moracci 1995]
- 143 s-1 for 4-nitrophenyl beta-D-galactoside (pH 5.4, 40°C); Saccharolobus solfataricus [Pouwels 2000]
- 165 s-1 for 4-nitrophenyl beta-D-galactopyranoside (pH 5.0, 70°C); Saccharolobus solfataricus [Kaper 2002]
- 1686 s-1 for 2-nitrophenyl beta-D-galactopyranoside (pH 7.0, 75°C, enzyme immobilized on chitosan activated with glutaraldehyde); Saccharolobus solfataricus [D'Auria 1996b]
- 1713 s-1 for 2-nitrophenyl beta-D-galactopyranoside (pH 6.5, 75°C, recombinant enzyme); Saccharolobus solfataricus [D'Auria 1996a]
- 1713 s-1 for 2-nitrophenyl beta-D-galactopyranoside (pH 7.0, 75°C, soluble enzyme); Saccharolobus solfataricus [D'Auria 1996b]
- 18 s-1 for 4-methylumbelliferyl beta-D-fucopyranoside (pH 6.5, 80°C, mutant enzyme E432C); Saccharolobus solfataricus [Corbett 2001]
- 18 s-1 for 4-methylumbelliferyl beta-D-fucoside (pH 6.5 (50 mM phosphate), 80°C, mutant enzyme E432C); Saccharolobus solfataricus [Hancock 2005]
- 18 s-1 for 4-methylumbelliferyl beta-D-fucoside (pH 6.5, 80°C, mutant enzyme E432C); Saccharolobus solfataricus [Hancock 2005]
- 190 s-1 for 4-methylumbelliferyl beta-D-glucopyranoside (pH 6.5, 80°C, mutant enzyme M439C); Saccharolobus solfataricus [Corbett 2001]
- 2.3 s-1 for 4-methylumbelliferyl beta-D-mannopyranoside (pH 6.5, 80°C, mutant enzyme M439C); Saccharolobus solfataricus [Corbett 2001]
- 2.65 s-1 for 4-methylumbelliferyl beta-D-mannoside (pH 6.5, 45°C, wild-type enzyme); Saccharolobus solfataricus [Hancock 2005]
- 2.65 s-1 for 4-nitrophenyl beta-D-mannoside (pH 6.5 (50 mM phosphate), 45°C, wild-type enzyme); Saccharolobus solfataricus [Hancock 2005]
- 2.72 s-1 for 4-methylumbelliferyl beta-D-glucoside (pH 6.5, 45°C, mutant enzyme W433C); Saccharolobus solfataricus [Hancock 2005]
- 2.72 s-1 for 4-nitrophenyl beta-D-glucoside (pH 6.5 (50 mM phosphate), 45°C, mutant enzyme W433C); Saccharolobus solfataricus [Hancock 2005]
- 2.8 s-1 for 4-methylumbelliferyl beta-D-mannopyranoside (pH 6.5, 80°C, mutant enzyme E432C); Saccharolobus solfataricus [Corbett 2001]
- 2.8 s-1 for 4-methylumbelliferyl beta-D-mannoside (pH 6.5 (50 mM phosphate), 80°C, mutant enzyme E432C); Saccharolobus solfataricus [Hancock 2005]
- 2.8 s-1 for 4-methylumbelliferyl beta-D-mannoside (pH 6.5, 80°C, mutant enzyme E432C); Saccharolobus solfataricus [Hancock 2005]
- 2.8 s-1 for 4-methylumbelliferyl beta-D-xylopyranoside (pH 6.5, 80°C, mutant enzyme E432C); Saccharolobus solfataricus [Corbett 2001]
- 2.8 s-1 for 4-methylumbelliferyl beta-D-xyloside (pH 6.5 (50 mM phosphate), 80°C, mutant enzyme E432C); Saccharolobus solfataricus [Hancock 2005]
- 2.8 s-1 for 4-methylumbelliferyl beta-D-xyloside (pH 6.5, 80°C, mutant enzyme E432C); Saccharolobus solfataricus [Hancock 2005]
- 20.7 s-1 for 2-nitrophenyl beta-D-glucopyranoside (mutant E387G, pH 6.0, 65°C); Saccharolobus solfataricus [Perugino 2003]
- 2257 s-1 for ginsenoside Rb1 (wild type enzyme, at pH 5.5 and 95°C); Saccharolobus solfataricus [Shin 2017]
- 2288 s-1 for 4-nitrophenyl beta-D-galactoside (pH 5.4, 75°C); Saccharolobus solfataricus [Pouwels 2000]
- 23.2 s-1 for cellobiose (pH 5.0, 70°C); Saccharolobus solfataricus [Kaper 2002]
- 2374 s-1 for 4-nitrophenyl beta-D-galactopyranoside (pH 6.5, 60°C); Saccharolobus solfataricus [Huneke 1999]
- 24 s-1 for 2-nitrophenyl beta-galactoside (at pH 6.0 and 80°C); Saccharolobus solfataricus [Nguyen 2016]
- 240 s-1 for 4-nitrophenyl beta-D-glucoside (pH 6.5, 65°C, wild-type enzyme); Saccharolobus solfataricus [Moracci 1996]
- 2400 s-1 for 2-nitrophenyl beta-D-galactoside (pH 5.4, 75°C); Saccharolobus solfataricus [Pouwels 2000]
- 2437 s-1 for 2-nitrophenyl beta-D-galactopyranoside (pH 6.5, 60°C); Saccharolobus solfataricus [Huneke 1999]
- 252 s-1 for 2-Nitrophenyl beta-D-glucoside (pH 6.5, 65°C, wild-type enzyme); Saccharolobus solfataricus [Moracci 1996]
- 263 s-1 for 4-nitrophenyl beta-D-fucoside (pH 6.5, 65°C, wild-type enzyme); Saccharolobus solfataricus [Moracci 1996]
- 275 s-1 for 4-nitrophenyl beta-D-galactopyranoside (pH 6.5, 65°C, wild-type enzyme); Saccharolobus solfataricus [Moracci 1996]
- 293 s-1 for 4-nitrophenyl beta-D-galactoside (pH 5.4, 50°C); Saccharolobus solfataricus [Pouwels 2000]
- 295 s-1 for 2-nitrophenyl beta-D-galactopyranoside (pH 6.5, 65°C, wild-type enzyme); Saccharolobus solfataricus [Moracci 1996]
- 3.8 s-1 for 4-methylumbelliferyl beta-D-xylopyranoside (pH 6.5, 80°C, wild-type enzyme); Saccharolobus solfataricus [Corbett 2001]
- 3.8 s-1 for 4-methylumbelliferyl beta-D-xyloside (pH 6.5 (50 mM phosphate), 80°C, wild-type enzyme); Saccharolobus solfataricus [Hancock 2005]
- 3.8 s-1 for 4-methylumbelliferyl beta-D-xyloside (pH 6.5, 80°C, wild-type enzyme); Saccharolobus solfataricus [Hancock 2005]
- 3.95 s-1 for 4-methylumbelliferyl beta-D-xyloside (pH 6.5, 45°C, wild-type enzyme); Saccharolobus solfataricus [Hancock 2005]
- 3.95 s-1 for 4-nitrophenyl beta-D-xyloside (pH 6.5 (50 mM phosphate), 45°C, wild-type enzyme); Saccharolobus solfataricus [Hancock 2005]
- 309 s-1 for 2-nitrophenyl beta-D-glucopyranoside (wild-type, pH 6.5, 65°C); Saccharolobus solfataricus [Perugino 2003]
- 31 s-1 for 4-methylumbelliferyl beta-D-fucopyranoside (pH 6.5, 80°C, mutant enzyme W433C); Saccharolobus solfataricus [Corbett 2001]
- 31 s-1 for 4-methylumbelliferyl beta-D-fucoside (pH 6.5 (50 mM phosphate), 80°C, mutant enzyme W433C); Saccharolobus solfataricus [Hancock 2005]
- 31 s-1 for 4-methylumbelliferyl beta-D-fucoside (pH 6.5, 80°C, mutant enzyme W433C); Saccharolobus solfataricus [Hancock 2005]
- 31 s-1 for 4-nitrophenyl beta-D-galactopyranoside (pH 6.5, 65°C, mutant enzyme E206Q); Saccharolobus solfataricus [Moracci 1996]
- 321.9 s-1 for 2-nitrophenyl beta-D-glucopyranoside (mutant E387G, pH 4.0, 65°C); Saccharolobus solfataricus [Perugino 2003]
- 33 s-1 for 4-methylumbelliferyl beta-D-glucopyranoside (pH 6.5, 80°C, mutant enzyme W433C); Saccharolobus solfataricus [Corbett 2001]
- 33 s-1 for 4-methylumbelliferyl beta-D-glucoside (pH 6.5 (50 mM phosphate), 80°C, mutant enzyme W433C); Saccharolobus solfataricus [Hancock 2005]
- 33 s-1 for 4-methylumbelliferyl beta-D-glucoside (pH 6.5, 80°C, mutant enzyme W433C); Saccharolobus solfataricus [Hancock 2005]
- 34 s-1 for 2-nitrophenyl beta-D-galactopyranoside (pH 6.5, 65°C, mutant enzyme E206Q); Saccharolobus solfataricus [Moracci 1996]
- 35 s-1 for 4-nitrophenyl beta-D-fucoside (pH 6.5, 65°C, mutant enzyme E206Q); Saccharolobus solfataricus [Moracci 1996]
- 366 s-1 for 2-nitrophenyl beta-D-galactopyranoside (pH 6.5, 65°C, mutant enzyme delVal484-His489); Saccharolobus solfataricus [Cobucci-Ponzano 2002]
- 38.65 s-1 for 4-nitrophenyl beta-D-glucoside (at pH 6.0 and 80°C); Saccharolobus solfataricus [Nguyen 2016]
- 4.2 s-1 for 4-nitrophenyl beta-D-glucopyranoside (pH 6.5, 37°C); Saccharolobus solfataricus [Gloster 2004]
- 4.3 s-1 for 4-nitrophenyl-beta-D-xylopyranoside (pH 5.5, 65°C); Saccharolobus solfataricus [Cobucci-Ponzano 2010]
- 4.35 s-1 for 4-methylumbelliferyl beta-D-glucoside (pH 6.5, 45°C, wild-type enzyme); Saccharolobus solfataricus [Hancock 2005]
- 4.35 s-1 for 4-nitrophenyl beta-D-glucoside (pH 6.5 (50 mM phosphate), 45°C, wild-type enzyme); Saccharolobus solfataricus [Hancock 2005]
- 4.4 s-1 for 4-nitrophenyl beta-D-glucoside (pH 6.5, 65°C, mutant enzyme E206Q); Saccharolobus solfataricus [Moracci 1996]
- 4.5 s-1 for 2-Nitrophenyl beta-D-glucoside (pH 6.5, 65°C, mutant enzyme E206Q); Saccharolobus solfataricus [Moracci 1996]
- 4.7 s-1 for 2-Nitrophenyl-beta-D-glucopyranoside (pH 5.5, 65°C); Saccharolobus solfataricus [Cobucci-Ponzano 2010]
- 4.9 s-1 for 4-nitrophenyl-beta-D-glucopyranoside (pH 5.5, 65°C); Saccharolobus solfataricus [Cobucci-Ponzano 2010]
- 416 s-1 for 2-nitrophenyl beta-D-galactopyranoside (pH 6.5, 65°C, mutant enzyme His489); Saccharolobus solfataricus [Cobucci-Ponzano 2002]
- 427 s-1 for 2-nitrophenyl beta-D-galactopyranoside (pH 6.5, 65°C, mutant enzyme R488A); Saccharolobus solfataricus [Cobucci-Ponzano 2002]
- 427 s-1 for 4-nitrophenyl beta-D-fucopyranoside (pH and temperature not specified in the publication, recombinant enzyme); Saccharolobus solfataricus [Moracci 1995]
- 4380 s-1 for 4-nitrophenyl beta-D-galactoside (pH 5.4, 85°C); Saccharolobus solfataricus [Pouwels 2000]
- 439.8 s-1 for 2-nitrophenyl beta-D-glucopyranoside (wild-type, pH 6.5, 65°C, presence of 2 M formate); Saccharolobus solfataricus [Perugino 2003]
- 445.6 s-1 for 4-nitrophenyl beta-D-galactopyranoside (pH 7.5, 75°C); Saccharolobus solfataricus [Bismuto 2004]
- 448 s-1 for 4-nitrophenyl cellobioside (pH 6.5, 75°C, recombinant enzyme); Saccharolobus solfataricus [D'Auria 1996a]
- 45 s-1 for 4-nitrophenyl beta-D-glucopyranoside (pH 5.0, 70°C); Saccharolobus solfataricus [Kaper 2002]
- 460 s-1 for 4-nitrophenyl beta-D-fucopyranoside (pH and temperature not specified in the publication, native enzyme); Saccharolobus solfataricus [Moracci 1995]
- 462 s-1 for 4-nitrophenyl beta-D-fucopyranoside (pH 6.5, 60°C); Saccharolobus solfataricus [Huneke 1999]
- 498 s-1 for 2-nitrophenyl beta-D-galactopyranoside (pH 6.5, 65°C, wild-type enzyme); Saccharolobus solfataricus [Cobucci-Ponzano 2002]
- 5.1 s-1 for 4-methylumbelliferyl beta-D-glucopyranoside (pH 6.5, 80°C, mutant enzyme E432C); Saccharolobus solfataricus [Corbett 2001]
- 5.1 s-1 for 4-methylumbelliferyl beta-D-glucoside (pH 6.5 (50 mM phosphate), 80°C, mutant enzyme E432C); Saccharolobus solfataricus [Hancock 2005]
- 5.1 s-1 for 4-methylumbelliferyl beta-D-glucoside (pH 6.5, 80°C, mutant enzyme E432C); Saccharolobus solfataricus [Hancock 2005]
- 5.16 s-1 for 4-methylumbelliferyl beta-D-fucoside (pH 6.5, 45°C, wild-type enzyme); Saccharolobus solfataricus [Hancock 2005]
- 5.16 s-1 for 4-nitrophenyl beta-D-fucoside (pH 6.5 (50 mM phosphate), 45°C, wild-type enzyme); Saccharolobus solfataricus [Hancock 2005]
- 5.4 s-1 for 4-methylumbelliferyl beta-D-galactopyranoside (pH 6.5, 80°C, mutant enzyme E432C); Saccharolobus solfataricus [Corbett 2001]
- 5.4 s-1 for 4-methylumbelliferyl beta-D-galactoside (pH 6.5 (50 mM phosphate), 80°C, mutant enzyme E432C); Saccharolobus solfataricus [Hancock 2005]
- 5.4 s-1 for 4-methylumbelliferyl beta-D-galactoside (pH 6.5, 80°C, mutant enzyme E432C); Saccharolobus solfataricus [Hancock 2005]
- 503 s-1 for 4-nitrophenyl beta-D-fucoside (pH 6.5, 75°C, recombinant enzyme); Saccharolobus solfataricus [D'Auria 1996a]
- 503 s-1 for 4-nitrophenyl cellobioside (pH 6.5, 75°C, wild-type enzyme); Saccharolobus solfataricus [D'Auria 1996a]
- 52.9 s-1 for 2-nitrophenyl beta-D-glucopyranoside (mutant E387G, pH 5.0, 65°C); Saccharolobus solfataricus [Perugino 2003]
- 524 s-1 for laminaribiose (pH and temperature not specified in the publication, native enzyme); Saccharolobus solfataricus [Moracci 1995]
- 542 s-1 for 4-nitrophenyl beta-D-glucoside (pH 6.5, 75°C, recombinant enzyme); Saccharolobus solfataricus [D'Auria 1996a]
- 542 s-1 for 4-nitrophenyl beta-D-glucoside (pH 6.5, 75°C, wild-type enzyme); Saccharolobus solfataricus [D'Auria 1996a]
- 542 s-1 for 4-nitrophenyl-beta-D-glucopyranoside; Saccharolobus solfataricus [D'Auria 1996a]
- 547 s-1 for cellobiose (pH and temperature not specified in the publication, recombinant enzyme); Saccharolobus solfataricus [Moracci 1995]
- 56 s-1 for 4-nitrophenyl beta-D-galactoside (pH 5.4, 30°C); Saccharolobus solfataricus [Pouwels 2000]
- 573 s-1 for laminaribiose (pH and temperature not specified in the publication, recombinant enzyme); Saccharolobus solfataricus [Moracci 1995]
- 611 s-1 for 2-nitrophenyl beta-D-galactopyranoside (pH 6.5, 65°C, mutant enzyme R489A); Saccharolobus solfataricus [Cobucci-Ponzano 2002]
- 634 s-1 for 4-nitrophenyl beta-D-glucopyranoside (pH and temperature not specified in the publication, recombinant enzyme); Saccharolobus solfataricus [Moracci 1995]
- 644 s-1 for cellobiose (pH 7.0, 75°C, soluble enzyme); Saccharolobus solfataricus [D'Auria 1996b]
- 648 s-1 for 4-nitrophenyl beta-D-galactoside (pH 5.4, 60°C); Saccharolobus solfataricus [Pouwels 2000]
- 654 s-1 for cellobiose (pH and temperature not specified in the publication, native enzyme); Saccharolobus solfataricus [Moracci 1995]
- 7.2 s-1 for 4-methylumbelliferyl beta-D-galactoside (pH 6.5, 45°C, wild-type enzyme); Saccharolobus solfataricus [Hancock 2005]
- 7.2 s-1 for 4-nitrophenyl beta-D-galactoside (pH 6.5 (50 mM phosphate), 45°C, wild-type enzyme); Saccharolobus solfataricus [Hancock 2005]
- 72.9 s-1 for 2-nitrophenyl beta-D-glucopyranoside (mutant E387G, pH 6.5, 65°C, presence of 2 M formate); Saccharolobus solfataricus [Perugino 2003]
- 726 s-1 for 4-nitrophenyl beta-D-glucopyranoside (pH and temperature not specified in the publication, native enzyme); Saccharolobus solfataricus [Moracci 1995]
- 746 s-1 for cellobiose (pH 7.0, 75°C, enzyme immobilized on chitosan activated with glutaraldehyde); Saccharolobus solfataricus [D'Auria 1996b]
- 772 s-1 for 4-nitrophenyl beta-D-fucoside (pH 6.5, 75°C, wild-type enzyme); Saccharolobus solfataricus [D'Auria 1996a]
- 8.37 s-1 for lactose (at pH 6.0 and 80°C); Saccharolobus solfataricus [Nguyen 2016]
- 80 s-1 for 4-methylumbelliferyl beta-D-fucopyranoside (pH 6.5, 80°C, wild-type enzyme); Saccharolobus solfataricus [Corbett 2001]
- 80 s-1 for 4-methylumbelliferyl beta-D-fucoside (pH 6.5 (50 mM phosphate), 80°C, wild-type enzyme); Saccharolobus solfataricus [Hancock 2005]
- 89 s-1 for 4-methylumbelliferyl beta-D-fucoside (pH 6.5, 80°C, wild-type enzyme); Saccharolobus solfataricus [Hancock 2005]
- 9.3 s-1 for 4-methylumbelliferyl beta-D-xylopyranoside (pH 6.5, 80°C, mutant enzyme M439C); Saccharolobus solfataricus [Corbett 2001]
- 9.43 s-1 for 4-methylumbelliferyl beta-D-fucoside (pH 6.5, 45°C, mutant enzyme W433C); Saccharolobus solfataricus [Hancock 2005]
- 9.43 s-1 for 4-nitrophenyl beta-D-fucoside (pH 6.5 (50 mM phosphate), 45°C, mutant enzyme W433C); Saccharolobus solfataricus [Hancock 2005]
- 901.4 s-1 for 2-nitrophenyl beta-D-glucopyranoside (mutant E387G, pH 3.0, 65°C); Saccharolobus solfataricus [Perugino 2003]
- 91 s-1 for 4-methylumbelliferyl beta-D-fucopyranoside (pH 6.5, 80°C, mutant enzyme M439C); Saccharolobus solfataricus [Corbett 2001]
- 92 s-1 for ginsenoside Rd (wild type enzyme, at pH 5.5 and 95°C); Saccharolobus solfataricus [Shin 2017]
- 930 s-1 for 4-nitrophenyl beta-D-galactopyranoside (pH and temperature not specified in the publication, recombinant enzyme); Saccharolobus solfataricus [Moracci 1995]
- 94 s-1 for 4-methylumbelliferyl beta-D-galactopyranoside (pH 6.5, 80°C, mutant enzyme M439C); Saccharolobus solfataricus [Corbett 2001]
- 940 s-1 for 4-nitrophenyl beta-D-glucopyranoside (pH 6.5, 60°C); Saccharolobus solfataricus [Huneke 1999]
- 98 s-1 for 4-methylumbelliferyl beta-D-galactopyranoside (pH 6.5, 80°C, wild-type enzyme); Saccharolobus solfataricus [Corbett 2001]
- 98 s-1 for 4-methylumbelliferyl beta-D-galactoside (pH 6.5 (50 mM phosphate), 80°C, wild-type enzyme); Saccharolobus solfataricus [Hancock 2005]
- 98 s-1 for 4-methylumbelliferyl beta-D-galactoside (pH 6.5, 80°C, wild-type enzyme); Saccharolobus solfataricus [Hancock 2005]

kcat/KM:
- kinetic constants for transglycosylation reactions; Saccharolobus solfataricus [Trincone 2005]
- the efficiency (kcat/KM) increases with temperature and reaches its maximal efficiency at 65°C. Reactions with 4-nitrophenyl-beta-D-glucoside and 2-nitrophenyl-beta-D-glucoside show a biphasic behavior in LineweaverBurk plots, suggesting that transglycosylation reactions occur at higher substrate concentrations. Kinetic constants obtained at lower or higher substrate concentrations are calculated; Saccharolobus solfataricus [Pouwels 2000]
- 0.0006 mM-1 s-1 for 4-methylumbelliferyl beta-D-galacturonate (pH 6.5, 80°C, wild-type enzyme); Saccharolobus solfataricus [Hancock 2005]
- 0.001 mM-1 s-1 for 4-methylumbelliferyl beta-D-galacturonate (pH 6.5, 45°C, mutant enzyme E432C); Saccharolobus solfataricus [Hancock 2005]
- 0.001 mM-1 s-1 for 4-methylumbelliferyl beta-D-mannoside (pH 6.5, 45°C, mutant enzyme E432C); Saccharolobus solfataricus [Hancock 2005]
- 0.001 mM-1 s-1 for 4-nitrophenyl beta-D-mannoside (pH 6.5 (50 mM phosphate), 45°C, mutant enzyme E432C); Saccharolobus solfataricus [Hancock 2005]
- 0.0013 mM-1 s-1 for 4-methylumbelliferyl beta-D-galacturonate (pH 6.5, 45°C, mutant enzyme W433C); Saccharolobus solfataricus [Hancock 2005]
- 0.002 mM-1 s-1 for 4-methylumbelliferyl beta-D-xyloside (pH 6.5, 45°C, mutant enzyme E432C); Saccharolobus solfataricus [Hancock 2005]
- 0.002 mM-1 s-1 for 4-nitrophenyl beta-D-xyloside (pH 6.5 (50 mM phosphate), 45°C, mutant enzyme E432C); Saccharolobus solfataricus [Hancock 2005]
- 0.0022 mM-1 s-1 for 4-methylumbelliferyl beta-D-xyloside (pH 6.5, 80°C, mutant enzyme E432C); Saccharolobus solfataricus [Hancock 2005]
- 0.0025 mM-1 s-1 for 4-methylumbelliferyl beta-D-xyloside (pH 6.5, 80°C, mutant enzyme W433C); Saccharolobus solfataricus [Hancock 2005]
- 0.003 mM-1 s-1 for 4-methylumbelliferyl beta-D-xyloside (pH 6.5, 45°C, mutant enzyme W433C); Saccharolobus solfataricus [Hancock 2005]
- 0.003 mM-1 s-1 for 4-nitrophenyl beta-D-xyloside (pH 6.5 (50 mM phosphate), 45°C, mutant enzyme W433C); Saccharolobus solfataricus [Hancock 2005]
- 0.0032 mM-1 s-1 for 4-methylumbelliferyl beta-D-mannoside (pH 6.5, 80°C, mutant enzyme E432C); Saccharolobus solfataricus [Hancock 2005]
- 0.005 mM-1 s-1 for 4-methylumbelliferyl beta-D-mannoside (pH 6.5, 45°C, mutant enzyme W433C); Saccharolobus solfataricus [Hancock 2005]
- 0.005 mM-1 s-1 for 4-nitrophenyl beta-D-mannoside (pH 6.5 (50 mM phosphate), 45°C, mutant enzyme W433C); Saccharolobus solfataricus [Hancock 2005]
- 0.0051 mM-1 s-1 for 4-methylumbelliferyl beta-D-mannoside (pH 6.5, 80°C, mutant enzyme W433C); Saccharolobus solfataricus [Hancock 2005]
- 0.0063 mM-1 s-1 for 4-methylumbelliferyl beta-D-galactoside (pH 6.5, 80°C, mutant enzyme W433C); Saccharolobus solfataricus [Hancock 2005]
- 0.011 mM-1 s-1 for 4-methylumbelliferyl beta-D-galactoside (pH 6.5, 80°C, mutant enzyme E432C); Saccharolobus solfataricus [Hancock 2005]
- 0.015 mM-1 s-1 for 4-methylumbelliferyl beta-D-galactoside (pH 6.5, 45°C, mutant enzyme W433C); Saccharolobus solfataricus [Hancock 2005]
- 0.015 mM-1 s-1 for 4-methylumbelliferyl beta-D-glucoside (pH 6.5, 80°C, mutant enzyme E432C); Saccharolobus solfataricus [Hancock 2005]
- 0.015 mM-1 s-1 for 4-nitrophenyl beta-D-galactoside (pH 6.5 (50 mM phosphate), 45°C, mutant enzyme W433C); Saccharolobus solfataricus [Hancock 2005]
- 0.02 mM-1 s-1 for 4-methylumbelliferyl beta-D-glucoside (pH 6.5, 80°C, mutant enzyme W433C); Saccharolobus solfataricus [Hancock 2005]
- 0.03 mM-1 s-1 for 4-methylumbelliferyl beta-D-xyloside (pH 6.5, 80°C, wild-type enzyme); Saccharolobus solfataricus [Hancock 2005]
- 0.036 mM-1 s-1 for 4-methylumbelliferyl beta-D-glucoside (pH 6.5, 45°C, mutant enzyme E432C); Saccharolobus solfataricus [Hancock 2005]
- 0.036 mM-1 s-1 for 4-nitrophenyl beta-D-glucoside (pH 6.5 (50 mM phosphate), 45°C, mutant enzyme E432C); Saccharolobus solfataricus [Hancock 2005]
- 0.05 mM-1 s-1 for 4-methylumbelliferyl beta-D-mannoside (pH 6.5, 80°C, wild-type enzyme); Saccharolobus solfataricus [Hancock 2005]
- 0.053 mM-1 s-1 for 4-methylumbelliferyl beta-D-fucoside (pH 6.5, 80°C, mutant enzyme E432C); Saccharolobus solfataricus [Hancock 2005]
- 0.058 mM-1 s-1 for 4-methylumbelliferyl beta-D-galactoside (pH 6.5, 45°C, mutant enzyme E432C); Saccharolobus solfataricus [Hancock 2005]
- 0.058 mM-1 s-1 for 4-nitrophenyl beta-D-galactoside (pH 6.5 (50 mM phosphate), 45°C, mutant enzyme E432C); Saccharolobus solfataricus [Hancock 2005]
- 0.06 mM-1 s-1 for 4-methylumbelliferyl beta-D-galacturonate (pH 6.5, 45°C, wild-type enzyme); Saccharolobus solfataricus [Hancock 2005]
- 0.068 mM-1 s-1 for 4-methylumbelliferyl beta-D-fucoside (pH 6.5, 45°C, mutant enzyme E432C); Saccharolobus solfataricus [Hancock 2005]
- 0.068 mM-1 s-1 for 4-nitrophenyl beta-D-fucoside (pH 6.5 (50 mM phosphate), 45°C, mutant enzyme E432C); Saccharolobus solfataricus [Hancock 2005]
- 0.076 mM-1 s-1 for 4-methylumbelliferyl beta-D-fucoside (pH 6.5, 80°C, mutant enzyme W433C); Saccharolobus solfataricus [Hancock 2005]
- 0.094 mM-1 s-1 for stevioside (at pH 6.0 and 80°C); Saccharolobus solfataricus [Nguyen 2016]
- 0.11 mM-1 s-1 for 4-methylumbelliferyl beta-D-mannoside (pH 6.5, 45°C, wild-type enzyme); Saccharolobus solfataricus [Hancock 2005]
- 0.11 mM-1 s-1 for 4-nitrophenyl beta-D-mannoside (pH 6.5 (50 mM phosphate), 45°C, wild-type enzyme); Saccharolobus solfataricus [Hancock 2005]
- 0.123 mM-1 s-1 for 4-methylumbelliferyl beta-D-glucoside (pH 6.5, 45°C, mutant enzyme W433C); Saccharolobus solfataricus [Hancock 2005]
- 0.123 mM-1 s-1 for 4-nitrophenyl beta-D-glucoside (pH 6.5 (50 mM phosphate), 45°C, mutant enzyme W433C); Saccharolobus solfataricus [Hancock 2005]
- 0.506 mM-1 s-1 for 4-methylumbelliferyl beta-D-fucoside (pH 6.5, 45°C, mutant enzyme W433C); Saccharolobus solfataricus [Hancock 2005]
- 0.506 mM-1 s-1 for 4-nitrophenyl beta-D-fucoside (pH 6.5 (50 mM phosphate), 45°C, mutant enzyme W433C); Saccharolobus solfataricus [Hancock 2005]
- 0.53 mM-1 s-1 for lactose (at pH 6.0 and 80°C); Saccharolobus solfataricus [Nguyen 2016]
- 0.6 mM-1 s-1 for 4-methylumbelliferyl beta-D-galactoside (pH 6.5 (50 mM phosphate), 80°C, mutant enzyme W433C); Saccharolobus solfataricus [Hancock 2005]
- 0.6 mM-1 s-1 for 4-methylumbelliferyl beta-D-glucuronic acid (pH 6.5, 80°C, wild-type enzyme); Saccharolobus solfataricus [Corbett 2001]
- 0.6 mM-1 s-1 for 4-methylumbelliferyl beta-D-glucuronide (pH 6.5 (50 mM phosphate), 80°C, wild-type enzyme); Saccharolobus solfataricus [Hancock 2005]
- 0.77 mM-1 s-1 for 4-methylumbelliferyl beta-D-xyloside (pH 6.5, 45°C, wild-type enzyme); Saccharolobus solfataricus [Hancock 2005]
- 0.77 mM-1 s-1 for 4-nitrophenyl beta-D-xyloside (pH 6.5 (50 mM phosphate), 45°C, wild-type enzyme); Saccharolobus solfataricus [Hancock 2005]
- 0.92 mM-1 s-1 for 4-methylumbelliferyl beta-D-glucuronic acid (pH 6.5, 80°C, mutant enzyme M439C); Saccharolobus solfataricus [Corbett 2001]
- 1.49 mM-1 s-1 for 4-methylumbelliferyl beta-D-galactoside (pH 6.5, 80°C, wild-type enzyme); Saccharolobus solfataricus [Hancock 2005]
- 1.72 mM-1 s-1 for cellobiose (pH 5.0, 70°C); Saccharolobus solfataricus [Kaper 2002]
- 10.67 mM-1 s-1 for 2-nitrophenyl beta-galactoside (at pH 6.0 and 80°C); Saccharolobus solfataricus [Nguyen 2016]
- 105 mM-1 s-1 for 4-nitrophenyl beta-D-galactopyranoside (pH 5.0, 70°C); Saccharolobus solfataricus [Kaper 2002]
- 1058 mM-1 s-1 for 4-nitrophenyl beta-D-glucopyranoside (pH and temperature not specified in the publication, recombinant enzyme); Saccharolobus solfataricus [Moracci 1995]
- 11 mM-1 s-1 for 4-methylumbelliferyl beta-D-galactopyranoside (pH 6.5, 80°C, mutant enzyme E432C); Saccharolobus solfataricus [Corbett 2001]
- 11 mM-1 s-1 for 4-methylumbelliferyl beta-D-galactoside (pH 6.5 (50 mM phosphate), 80°C, mutant enzyme E432C); Saccharolobus solfataricus [Hancock 2005]
- 11130 mM-1 s-1 for 4-nitrophenyl-beta-D-glucopyranoside (pH 6.0, 60°C, 500 bar); Saccharolobus solfataricus [Hamon 1996]

Enzyme: EC 3.2.1.B26: Sulfolobus solfataricus beta-glycosidase.

References:
[D'Auria 1996a] D'Auria, S.; Morana, A.; Febbraio, F.; Vaccaro, C.; De Rosa, M.; Nucci, R. Functional and structural properties of the homogeneous beta-glycosidase from the extreme thermoacidophilic archaeon Sulfolobus solfataricus expressed in Saccharomyces cerevisiae (1996), Protein Expr. Purif., 7, 299-308.
[Cobucci-Ponzano 2010] Cobucci-Ponzano, B.; Aurilia, V.; Riccio, G.; Henrissat, B.; Coutinho, P.M.; Strazzulli, A.; Padula, A.; Corsaro, M.M.; Pieretti, G.; Pocsfalvi, G.; Fiume, I.; Cannio, R.; Rossi, M.; Moracci, M. A new archaeal beta-glycosidase from Sulfolobus solfataricus: seeding a novel retaining beta-glycan-specific glycoside hydrolase family along with the human non-lysosomal glucosylceramidase GBA2 (2010), J. Biol. Chem., 285, 20691-20703.
[Moracci 1996] Moracci, M.; Capalbo, L.; Ciaramella, M.; Rossi, M. Identification of two glutamic acid residues essential for catalysis in the beta-glycosidase from the thermoacidophilic archaeon Sulfolobus solfataricus (1996), Protein Eng., 9, 1191-1195.
[Cobucci-Ponzano 2002] Cobucci-Ponzano, B.; Moracci, M.; Lauro, B.; Ciaramella, M.; DAvino, R.; Rossi, M. Ionic network at the C-terminus of the beta-glycosidase from the hyperthermophilic archaeon Sulfolobus solfataricus: Functional role in the quaternary structure thermal stabilization (2002), Proteins, 48, 98-106.
[Moracci 1995] Moracci, M.; Nucci, R.; Febbraio, F.; Vaccaro, C.; Vespa, N.; La Cara, F.; Rossi, M. Expression and extensive characterization of a beta-glycosidase from the extreme thermoacidophilic archaeon Sulfolobus solfataricus in Escherichia coli: authenticity of the recombinant enzyme (1995), Enzyme Microb. Technol., 17, 992-997.
[Pouwels 2000] Pouwels, J.; Moracci, M.; Cobucci-Ponzano, B.; Perugino, G.; van der Oost, J.; Kaper, T.; Lebbink, J.H.; de Vos, W.M.; Ciaramella, M.; Rossi, M. Activity and stability of hyperthermophilic enzymes: a comparative study on two archaeal beta-glycosidases (2000), Extremophiles, 4, 157-164.
[D'Auria 1996b] D'Auria, S.; Pellino, F.; La Cara, F.; Barone, R.; Rossi, M.; Nucci, R. Immobilization on chitosan of a thermophilic beta-glycosidase expressed in Saccharomyces cerevisiae (1996), Appl. Biochem. Biotechnol., 61, 157-166.
[Huneke 1999] Huneke, F.-U.; Nucci, R.; Cowan, D. Effect of water miscible organic solvents on kinetics of a thermostable beta-glycosidase (1999), Biocatal. Biotransform., 17, 251-267.
[Kaper 2002] Kaper, T.; Brouns, S.J.; Geerling, A.C.; De Vos, W.M.; Van der Oost, J. DNA family shuffling of hyperthermostable beta-glycosidases (2002), Biochem. J., 368, 461-470.
[Gloster 2004] Gloster, T.M.; Roberts, S.; Ducros, V.M.; Perugino, G.; Rossi, M.; Hoos, R.; Moracci, M.; Vasella, A.; Davies, G.J. Structural studies of the beta-glycosidase from Sulfolobus solfataricus in complex with covalently and noncovalently bound inhibitors (2004), Biochemistry, 43, 6101-6109.
[Hamon 1996] Hamon, V.; Dallet, S.; Legoy, M.D. The pressure-dependence of two beta-glucosidases with respect to their thermostability (1996), Biochim. Biophys. Acta, 1294, 195-203.
[Petzelbauer 1999] Petzelbauer, I.; Nidetzky, B.; Haltrich, D.; Kulbe, K.D. Development of an ultra-high-temperature process for the enzymatic hydrolysis of lactose. I. The properties of two thermostable beta-glycosidases (1999), Biotechnol. Bioeng., 64, 322-332.
[Petzelbauer 2002b] Petzelbauer, I.; Kuhn, B.; Splechtna, B.; Kulbe, K.D.; Nidetzky, B. Development of an ultrahigh-temperature process for the enzymatic hydrolysis of lactose. IV. Immobilization of two thermostable beta-glycosidases and optimization of a packed-bed reactor for lactose conversion (2002), Biotechnol. Bioeng., 77, 619-631.
[Hansson 2002b] Hansson, T.; Adlercreutz, P. The temperature influences the ratio of glucosidase and galactosidase activities of beta-glycosidases (2002), Biotechnol. Lett., 24, 1465-1471.
[Trincone 2005] Trincone, A.; Giordano, A.; Perugino, G.; Rossi, M.; Moracci, M. Highly productive autocondensation and transglycosylation reactions with Sulfolobus solfataricus glycosynthase (2005), Chembiochem, 6, 1431-1437.
[Hancock 2005] Hancock, S.M.; Corbett, K.; Fordham-Skelton, A.P.; Gatehouse, J.A.; Davis, B.G. Developing promiscuous glycosidases for glycoside synthesis: residues W433 and E432 in Sulfolobus solfataricus beta-glycosidase are important glucoside- and galactoside-specificity determinants (2005), Chembiochem, 6, 866-875.
[Bismuto 2004] Bismuto, E.; Nucci, R.; Febbraio, F.; Tanfani, F.; Gentile, F.; Briante, R.; Scire, A.; Bertoli, E.; Amodeo, P. Effects induced by mono- and divalent cations on protein regions responsible for thermal adaptation in beta-glycosidase from Sulfolobus solfataricus (2004), Eur. Biophys. J., 33, 38-49.
[Corbett 2001] Corbett, K.; Fordham-Skelton, A.P.; Gatehouse, J.A.; Davis, B.G. Tailoring the substrate specificity of the beta-glycosidase from the thermophilic archaeon Sulfolobus solfataricus (2001), FEBS Lett., 509, 355-360.
[Perugino 2003] Perugino, G.; Trincone, A.; Giordano, A.; van der Oost, J.; Kaper, T.; Rossi, M.; Moracci, M. Activity of hyperthermophilic glycosynthases is significantly enhanced at acidic pH (2003), Biochemistry, 42, 8484-8493.
[Shin 2017] Shin, K.C.; Choi, H.Y.; Seo, M.J.; Oh, D.K. Improved conversion of ginsenoside Rb to compound K by semi-rational design of Sulfolobus solfataricus beta-glycosidase (2017), AMB Express, 7, 186 .
[Nguyen 2016] Nguyen, T.T.; Kim, S.B.; Kim, N.M.; Kang, C.; Chung, B.; Park, J.S.; Kim, D. Production of steviol from steviol glucosides using beta-glycosidase from Sulfolobus solfataricus (2016), Enzyme Microb. Technol., 93-94, 157-165 .